Pathway figure: Model showing the cRAF-dependent modulation of DC responses by TcES
Paper: Helminth-excreted/secreted products are recognized by multiple receptors on DCs to block the TLR response and bias Th2 polarization in a cRAF dependent pathway. César A. Terrazas, et al. FASEB J. 2013 Nov;27(11):4547-4560. PMC3804751, Figure 7
Possible Homo sapiens genes, matched automatically to the figure's text: TLR4, TLR2, MYD88, IL10

Caption: Model showing the cRAF-dependent modulation of DC responses by TcES. Helminth parasites release excreted/secreted products that can alter immune responses. TcES are recognized by mannose receptor, MGL, and TLR2. Receptors act in conjunction to mediate TcES signaling. Signaling could be initiated by RAS, a molecule found in the cytoplasm of TcES-treated DCs. Ultimately, TcES signaling results in the phosphorylation of cRAF. cRAF-mediated signaling is able to inhibit the maturation of DCs and subsequent cytokine release induced by TLR4. In addition, TcES down-regulates the p38 and NFκB pathway, possibly in a cRAF-dependent manner. On the other hand, TLR4 signaling attenuates cRAF phosphorylation and Th2 response induced by TcES, indicating a cross regulation between both pathways. Finally, cRAF activation conditions DCs to induce Th2 responses, via a mechanism that is incompletely understood.
